fenvalerate
Capra hircus, Comparative Toxicogenomics Database, MeSH C017690

Fenvalerate results in decreased activity of protein:
- ACHE (PMID 8739525)

Fenvalerate results in increased activity of protein:
- ACHE (PMID 8739525)
